Phospholipid metabolism in Burkholderia pseudomallei (strain 668)

Class: Lipid metabolism

Member: Phosphate acyltransferase, gene plsX (BURPS668_2793), UniProt A3NBU3, EC 2.3.1.274
  a fatty acyl-[ACP] + phosphate = an acyl phosphate + holo-[ACP] [RHEA:42292]
  Location: Cytoplasm
  Evidence for the pathway: by sequence model
